Notochord development enabled by col11a1a and col11a1b Drer
Organism: Danio rerio
Type: Gene Ontology causal activity model

Activities:
1. activity of col11a1a [mutant phenotype: PMID 32872105]
   is causally upstream of or within notochord development [mutant phenotype: PMID 32872105]
2. activity of col11a1a [mutant phenotype: PMID 32872105]
   is causally upstream of or within cartilage development [mutant phenotype: PMID 32872105]
3. activity of col11a1b [mutant phenotype: PMID 32872105]
   is causally upstream of or within notochord development [mutant phenotype: PMID 32872105]
Other statements:
- cartilage development
- col11a1a
- molecular_function
- notochord development

Gene products: col11a1a, col11a1b